Pathway figure: Cancer cells with high expression of CTSE upregulate the ubiquinone signaling pathway, promoting the synthesis and release of Des-Gamma-carboxyprothrombin (DCP)
Paper: CTSE inhibits anti-tumor T cell response by promoting des-γ-carboxy prothrombin releasing in hepatocellular carcinoma. Yejian Wan, et al. Cell Death Dis. 2025 Dec;16(1). PMC12137924, F0
Possible Homo sapiens genes, matched automatically to the figure's text: CTSE, ACE, GLA, NAT8, PDCD1, RPL17, SNCA, SPATA2

Caption: Cancer cells with high expression of CTSE upregulate the ubiquinone signaling pathway, promoting the synthesis and release of Des-γ-carboxyprothrombin (DCP). DCP can not only inhibit CD45+ and CD3+ immune infiltration, but also promote T cells to increase the production of reactive oxygen species (ROS), which leads to the increase of T cell apoptosis. CTSE knockdown can inhibit DCP levels and tumor growth, while significantly enhancing the effectiveness of anti-PD-1 immunotherapy
